Pro-inflammatory signaling pathway influences by zinc
Zinc in Infection and Inflammation. Nour Zahi Gammoh, et al. Nutrients. 2017 Jun;9(6):624. PMC5490603, Figure 2

Pro-inflammatory signaling pathway influences by zinc. Similar to TLR signaling, IL-1, and TNF-R signaling pathways converge on a common IκB kinase complex that phosphorylates the NF-κB inhibitory protein, resulting in the release of NF-κB and its translocation to the nucleus. Zinc prevents the dissociation of NF-κB from its corresponding inhibitory protein, thus preventing the nuclear translocation of NF-κB and inhibiting subsequent inflammation. Zinc also inhibits IL-6-mediated activation of STAT3. Zinc acts as anti-inflammatory element influencing major pro-inflammatory signaling pathways.

Possible Homo sapiens genes, matched automatically to the figure's text: IRAK1, IRAK2, TRAF6, MYD88, JAK2, STAT3, FOXP3, TRADD
